Ingenuity pathways analysis canonical pathway IGF1 signaling This figure shows the IGF1 signaling pathway, with significantly upregulated genes in red, downregulated genes in green, and genes that did not meet our criteria for significance in gray
IR/IGF1R signaling as potential target for treatment of high-grade osteosarcoma. Marieke L Kuijjer, et al. BMC Cancer. 2013;13:245-245. PMC3672007, Figure 2

Ingenuity pathways analysis canonical pathway IGF1 signaling This figure shows the IGF1 signaling pathway, with significantly upregulated genes in red, downregulated genes in green, and genes that did not meet our criteria for significance in gray. The left part of the symbols shows the analysis of osteosarcoma cell lines as compared with mesenchymal stem cells, the right part as compared with osteoblasts. Most consensus in gene expression is found upstream IGF1R signaling, in the expression of the IGF binding proteins.

Text mining of the figure suggests these Homo sapiens genes: IGFBP3, IGF1, GRB10, IGF1R, STAT3, BAD, OCEL1, JUN
